Organism: Homo sapiens

Regulation collected from pathway and interaction resources:
- PIK3C3 (Phosphatidylinositol 3-kinase catalytic subunit type 3) acts on [this gene product] [HINT, HPRD, InnateDB, REACH, SPIKE, Wang; PMID 18957027, 20562859, 21575909, 24785657, 24849286, 28757208, 32707033, 33692360, 35271311, 7628435, 8999962, 34121209]
- BECN1 (Beclin-1) activates [this gene product] [HINT, InnateDB, Lit-BM-17, SPIKE; PMID 18843052, 19050071, 20562859, 20711182, 25490155, 26496610, 32707033, 33692360, 35271311, 19270696, 18957027]
- NRBF2 (Nuclear receptor-binding factor 2) inhibits [this gene product] [HINT, HuRI, IntAct, SIGNOR; PMID 24785657, 24849286, 32707033, 33961781, 32296183, 28059666]
- UVRAG (UV radiation resistance-associated gene protein) activates [this gene product] [HINT, SPIKE; PMID 20562859, 22493499, 25490155, 33692360, 35271311, 18957027]
- RAB5A (Ras-related protein Rab-5A) activates [this gene product] [HINT, SIGNOR; PMID 33692360, 27411398]
- Signalling regulators without a cited paper, each activates [this gene product]: EPM2A+NHLRC1 [KEGG-MEDICUS]; RBSN [Wang]
- E2F4 (Transcription factor E2F4) regulates transcription of [this gene product] [HTRIdb; PMID 17531812]
- hsa-miR-1226* targets the mRNA of [this gene product] [ncRDeathDB; PMID 23622248]
- hsa-miR-1226-3p targets the mRNA of [this gene product] [ncRDeathDB; PMID 23622248]
- hsa-miR-192* targets the mRNA of [this gene product] [ncRDeathDB; PMID 16822819]
- hsa-miR-192-5p targets the mRNA of [this gene product] [ncRDeathDB; PMID 16822819]
- hsa-miR-330 targets the mRNA of [this gene product] [ncRDeathDB; PMID 23622248]
- hsa-miR-330-5p targets the mRNA of [this gene product] [ncRDeathDB; PMID 23622248]
- hsa-miR-503 targets the mRNA of [this gene product] [ncRDeathDB; PMID 23622248]
- hsa-miR-503-3p targets the mRNA of [this gene product] [ncRDeathDB; PMID 23622248]
- Small molecules without a cited paper, each acts on [this gene product]: 53235510, 56649450 [CancerDrugsDB]
- Binding partners, no direction known: ATG14 [HINT, InnateDB; PMID 18843052, 20562859, 22493499, 25490155, 28757208, 33961781, 35271311]; MAP1LC3C [SPIKE; PMID 20562859]

Intercellular roles and location: intracellular, receptor

Target: PIK3R4
Identifier: Q99570
Protein name: Phosphoinositide 3-kinase regulatory subunit 4